Tartronate semialdehyde (cpd00843) in ModelSEED biochemistry

formula C3H3O4, charge -1, mass 103.0; SMILES O=C([O-])C(=O)CO; InChIKey HHDDCCUIIUWNGJ-UHFFFAOYSA-M

Synonyms: 2-Hydroxy-3-oxopropanoate; 2-hydroxy-3-oxopropanoate; 2-hydroxy-3-oxopropanoate anion; 2-hydroxy-3-oxopropanoate(1-); hydroxymalonaldehydic acid; tartronate-S-ald; tartronic semialdehyde

KEGG C01146; MetaCyc TARTRONATE-S-ALD; ChEBI 57978; BiGG 2h3oppan

Formed in:
- 2 Glyoxalate + H+ <=> CO2 + Tartronate semialdehyde (rxn00010, EC 4.1.1.47)
- Hydroxypyruvate <=> Tartronate semialdehyde (rxn01015, EC 5.3.1.22)
- NAD + Glycerate <=> NADH + H+ + Tartronate semialdehyde (rxn01280, EC 1.1.1.60)
- NADP + Glycerate <=> NADPH + H+ + Tartronate semialdehyde (rxn01281, EC 1.1.1.60)
- 5-Dehydro-4-deoxy-D-glucarate <=> Pyruvate + Tartronate semialdehyde (rxn01990, EC 4.1.2.20)
- H+ + Dihydroxyfumarate => CO2 + Tartronate semialdehyde (rxn02242, EC 4.1.1.54)
- Glycerate + NAD-P-OR-NOP <=> H+ + Tartronate semialdehyde + NADH-P-OR-NOP (rxn27397, EC 1.1.1.60)
Consumed in:
- Pyruvate + Tartronate semialdehyde <=> 2-Dehydro-3-deoxy-D-glucarate (rxn02346, EC 4.1.2.20)